NDL1 (SGD:S000004244)
GO-CAM causal activity model. Organism: Saccharomyces cerevisiae S288C.

Annotated activities:
- NDL1 has microtubule plus-end binding [direct assay: PMID 15965467]
- NDL1 acts in nuclear migration along microtubule [physical interaction: PMID 15965467]
Other statements:
- NDL1 (located in cytoplasm) [high throughput direct assay: PMID 14562095]
- NDL1 (located in cytoplasmic microtubule) [direct assay: PMID 15965467]
- NDL1 (located in nucleus) [direct assay: PMID 15965467]